Modified natriuretic peptides and their potential roles in cancer treatment
Modified natriuretic peptides and their potential roles in cancer treatment. Mengjiao Xu, et al. Biomed J. 2022 Feb;45(1):118-131. PMC9133251, F6

CNP and sildenafil synergistically inhibit the growth of RD-GC-B xenograft tumors. Sildenafil as a selective PDE5 inhibitor, is added to inhibit its degradation in vitro. The combination of CNP and sildenafil can inhibit theinhibit the Raf/MEK/ERK pathway and exert an anti-proliferative effect on RMS cells.

Text mining of the figure suggests these Homo sapiens genes: CNP, SI, GC
